Pathway: anthocyanin biosynthesis
Organism: Delphinium grandiflorum (Siberian larkspur) (Delphinium sinense)

Class: Pigment biosynthesis

Member: Cyanidin 3-O-glucoside 7-O-glucosyltransferase (acyl-glucose), gene AA7GT, UniProt E3W9M3, EC 2.4.1.300
  1-O-(4-hydroxy-3-methoxybenzoyl)-beta-D-glucose + cyanidin 3-O-beta-D-glucoside = cyanidin 3,7-di-O-beta-D-glucoside + vanillate [RHEA:35431] PMID:20971893
  Location: Vacuole
  Function: Beta-glycosidase that catalyzes the transfer of glucose moiety to anthocyanidin 3-glucoside at the 7 position. Anthocyanins are ubiquitous colored pigments that are responsible for variations in petal color.
  Evidence for the pathway: experimental (PMID:20971893)
